Glycogen phosphorylase, muscle form (gene PYGM, UniProt P11217, HMDBP00373, locus 11q12-q13.2); also called Myophosphorylase

Organism: Homo sapiens
Type: enzyme
EC: 2.4.1.1
General function: Involved in phosphorylase activity
Specific function: Phosphorylase is an important allosteric enzyme in carbohydrate metabolism. Enzymes from different sources differ in their regulatory mechanisms and in their natural substrates. However, all known phosphorylases share catalytic and structural properties.
Domains: Phosphorylase (PF00343)

Reactions:
(1,4-alpha-D-glucosyl)(n) + Phosphate = (1,4-alpha-D-glucosyl)(n-1) + Glucose 1-phosphate (experimental data)
reaction R02111 (experimental data)

Associated metabolites:
Pyridoxal 5'-phosphate; Adenosine monophosphate; Gluconolactone; Inosinic acid; Glucose 6-phosphate; Phosphate; Glucose 1-phosphate; Amylose

Pathways:
Insulin signaling pathway (map04910); Starch and sucrose metabolism (map00500)

Gene Ontology:
Biological process: small molecule metabolic process; response to hypoxia; glucose metabolic process; response to cAMP; glycogen catabolic process; cellular calcium ion homeostasis
Cellular component: sarcoplasmic reticulum; cytosol
Function: catalytic activity; transferase activity, transferring hexosyl groups; phosphorylase activity; transferase activity; transferase activity, transferring glycosyl groups; binding; pyridoxal phosphate binding; cofactor binding
Molecular function: glycogen phosphorylase activity; AMP binding; drug binding; pyridoxal phosphate binding
Process: primary metabolic process; carbohydrate metabolic process; metabolic process

References:
PMID 14702039, PMID 15489334, PMID 19608861, PMID 16554811, PMID 3447177, PMID 9633816, PMID 3840433, PMID 3466902, PMID 1150650, PMID 16083285, PMID 8316268, PMID 8535454, PMID 7603523, PMID 9506549, PMID 10417800, PMID 10382911, PMID 10382912, PMID 10681080, PMID 10590419, PMID 10714589, PMID 10899452, PMID 11706962, PMID 12031624